Inosine formation
Signed pathway graph from Reactome. Organism: Homo sapiens.

- H2O activates or gives rise to (+) phosphate; inosine; NH3
- IMP activates or gives rise to (+) inosine; phosphate
- adenosine activates or gives rise to (+) inosine; NH3
- 5'-nucleotidase cytosolic II holoenzyme activates or gives rise to (+) phosphate
- ADA activates or gives rise to (+) NH3

Genes (1): ADA